# Nitrogen mustard analog
KEGG drug group DG01678

Class:
* Antineoplastic
* DG01677  Alkylating agent

Members:
* Isophosphoramide mustard analog
* DG00675  Cyclophosphamide
* D07760  Cyclophosphamide (INN)
* D00287  Cyclophosphamide (USP); Cyclophosphamide hydrate (JP19)  <JP/US>
* D00343  Ifosfamide (JAN/USP/INN)  <JP/US>
* D07252  Trofosfamide (INN)
* DG01514  Palifosfamide
* D09364  Palifosfamide (USAN/INN)
* D10373  Palifosfamide tromethamine (USAN)
* D03351  Canfosfamide hydrochloride (USAN)
* D05441  Perfosfamide (USAN/INN)
* D00266  Chlorambucil (JAN/USP/INN)  <US>
* Melphalan
* D00369  Melphalan (JP19/USP/INN)  <JP>
* D08173  Melphalan hydrochloride  <US>
* Chlormethine
* D07671  Chlormethine (INN)
* D04872  Mechlorethamine hydrochloride (USP)  <US>
* D05602  Prednimustine (USAN/INN)
* Bendamustine
* D07501  Bendamustine (INN)
* D07085  Bendamustine hydrochloride (JAN/USAN)  <JP/US>
* D11661  Bendamustine hydrochloride hydrate (JAN)  <JP>
* D06265  Uracil mustard (USAN); Uramustine (INN)
* Estramustine
* D04066  Estramustine (USAN/INN)
* D02398  Estramustine phosphate sodium (USAN)
* D06397  Estramustine phosphate sodium hydrate (JAN)  <JP>
* D01493  Nitrogen mustard N-oxide hydrochloride (JAN)
* D05910  Spiromustine (USAN/INN)
